Citrate cycle (TCA cycle) (pathway)

ModelSEED model template for core metabolism, version 6. Each reaction is followed by the functional roles that bring it into a model.

NADP + Isocitrate <=> NADPH + H+ + Oxalosuccinate (rxn01387; conditional)
  requires: Isocitrate dehydrogenase [NADP] (EC 1.1.1.42)
H+ + Oxalosuccinate => CO2 + 2-Oxoglutarate (rxn00199; conditional)
  requires: Isocitrate dehydrogenase [NADP] (EC 1.1.1.42)
2-Oxoglutarate + TPP + H+ => CO2 + 3-Carboxy-1-hydroxypropyl-ThPP (rxn00441; conditional)
  requires: 2-oxoglutarate dehydrogenase E1 component (EC 1.2.4.2)
Lipoamide + 3-Carboxy-1-hydroxypropyl-ThPP <=> TPP + S-Succinyldihydrolipoamide (rxn02376; conditional)
  requires: 2-oxoglutarate dehydrogenase E1 component (EC 1.2.4.2)
Succinyl-CoA + Dihydrolipoamide <=> CoA + S-Succinyldihydrolipoamide (rxn01872; conditional)
  requires: Dihydrolipoamide succinyltransferase component (E2) of 2-oxoglutarate dehydrogenase complex (EC 2.3.1.61)